Regulon: NmlR regulon
Organism: Burkholderia xenovorans LB400
Source: RegPrecise 3
Regulator type: Transcription factor
Regulation mode: activator
Size: 2 genes in 1 operons
Method: comparative genomics reconstruction; positions are relative to the first gene's start codon
Biological process: Carbonyl stress response
Effector: Diamide
Regulator family: MerR
Regulator locus tag: Bxe_A2371
Regulog: NmlR - Burkholderia

Regulated operons:
- nmlR-pcaC. Site: CTTAGAGTGCACTCGAAG at -37 (score 5.6). Genes: nmlR (Bxe_A2371): Carbonyl stress transcriptional regulator, MerR family; pcaC (Bxe_A2370): 4-carboxymuconolactone decarboxylase (EC 4.1.1.44).
